GJB2: innate immunity interactions
Curated in InnateDB. Organism: Homo sapiens.

GJB2 interacts with Zeb2 (transcriptional regulation; GJB2 dna). chromatin immunoprecipitation assays, epithelial cell, colorectal adenocarcinoma cell line, PMID 16314317